One subsystem of Imam2013 - Metabolic network in Rhodobacter sphaeroides (iRsp1140) (BioModels MODEL1304240000), a genome-scale metabolic model of Cereibacter sphaeroides: 2 reactions and 2 genes.

1. D-galactarate hydro-lyase
   D-Galactarate => 5-Dehydro-4-deoxy-D-glucarate + H2O  (cytosol)
   Genes: RSP_1610

2. 5-Dehydro-4-deoxy-D-glucarate tartronate-semialdehyde-lyase
   5-Dehydro-4-deoxy-D-glucarate <=> Pyruvate + 2-Hydroxy-3-oxopropanoate  (cytosol)
   Genes: RSP_3014

Subsystem: Ascorbate and aldarate metabolism